# mmu-miR-30b-5p

Organism: Mus musculus
Source: miRTarBase
Content: experimentally tested microRNA to target interactions; genes are those of the organism named

Repressed targets with strong evidence (4):
- Bach2 (BTB and CNC homology, basic leucine zipper transcription factor 2): Luciferase reporter assay, Western blot (site UCCUGGUGCAAGCCAUGUUUACA, UCCUGGUGCAAGCCAUGUAUUCA); PMID 26590946
- Mtdh (metadherin): Immunofluorescence, Luciferase reporter assay, qRT-PCR, Western blot (site UACAACAGUUACCUGUUUACAA); PMID 27882943
- Neurod1 (neurogenic differentiation 1): Luciferase reporter assay, qRT-PCR, Western blot; PMID 26367486
- Sirt1 (sirtuin 1): Luciferase reporter assay, qRT-PCR (site UGUCAAAAAAUGAAUGUUUACU); PMID 36119099

Weak evidence from HITS-CLIP, PMID 19536157 (2):
Tnrc6b, Wdr89

Weak evidence from HITS-CLIP, PMID 21258322 (5):
Cd300a, Csf1, Lpar3, Trp53rkb, Zfp9

Weak evidence from HITS-CLIP, PMID 23142080 (9):
Camk4, Cdk13, Cep170b, Fam227a, Ing1, Ptrhd1, Serpine1, Slc16a1, Tbc1d5

Weak evidence from HITS-CLIP, PMID 23597149 (2):
- Reep4 (receptor accessory protein 4)
- Il18r1 (interleukin 18 receptor 1)

Weak evidence from HITS-CLIP, PMID 25083871 (18):
- Mesd (mesoderm development LRP chaperone)
- Gskip (GSK3B interacting protein)
- Dpy19l1 (dpy-19 like C-mannosyltransferase 1)
- Rrad (Ras-related associated with diabetes)
- Hoxb3 (homeobox B3)
- Amer1 (APC membrane recruitment 1)
- Nfatc3 (nuclear factor of activated T cells, cytoplasmic, calcineurin dependent 3)
- Ice2 (interactor of little elongation complex ELL subunit 2)
- Six4 (sine oculis-related homeobox 4)
- Pgr (progesterone receptor)
- Eno2 (enolase 2, gamma neuronal)
- Zfp711 (zinc finger protein 711)
- Tomm70a (translocase of outer mitochondrial membrane 70A)
- Wdr44 (WD repeat domain 44)
- Ints12 (integrator complex subunit 12)
- Pigh (phosphatidylinositol glycan anchor biosynthesis, class H)
- Strip1 (striatin interacting protein 1)
- Zfp446 (zinc finger protein 446)
